Regulator: cholesta-5,7-dien-3beta-ol
Type: small molecule
Organism: Homo sapiens
Identifier: CHEBI:17759

Targets:
cholesta-5,7-dien-3beta-ol (small molecule) up-regulates the quantity of calciol (small molecule) as its precursor. PMID 30080183
cholesta-5,7-dien-3beta-ol (small molecule) up-regulates the quantity of cholesterol (small molecule) as its precursor. PMID 9634533